Proposed biosynthetic pathway of mildiomycin (16)
MilM from mildiomycin biosynthesis is an oxygen-, pyridoxal phosphate-dependent arginine hydroxylase. Kairel E.K. Edwards, et al. J Biol Chem. 2025 Oct;301(10). PMC12464687, F2

The proposed biosynthetic pathway of mildiomycin (16). Steps previously proposed by others are listed in black, whereas the reassigned MilM-catalyzed reaction based on this paper is shown in red. CMP, cytidine 5′-monophosphate; HMCMP, 5-hydroxymethyl CMP; HMC, 5-hydroxymethylcytosine; HMCGA, 5-hydroxymethyl cytosylglucuronic acid
